Curated chemical-gene interactions, Comparative Toxicogenomics Database (part 1 of 3)
Organism: Homo sapiens

The compound results in increased expression of protein:
- CD86 (PMID 20457211)
- HMOX1 (PMID 30497689)
- ICAM1 (PMID 11164475)
- MAP1LC3B (PMID 34580807)
- SESN2 (PMID 31323261)
- SNCA (PMID 15114628)

The compound affects the localization of protein mutant form:
- ABCC1 (PMID 15581632)
- ATXN1 (PMID 12893416)

The compound results in decreased expression of protein:
- ARNT (PMID 16880289)
- GCLC (PMID 35298964)

The compound results in increased secretion of protein:
- CXCL8 (PMID 20457211)
- TNF (PMID 18755394)

The compound results in decreased activity of protein:
- JUN (PMID 11849044)
- MGMT (PMID 16950796)

The compound results in increased expression of mRNA:
- NOS2 (PMID 9826428)
- TXNRD1 (PMID 12663510)

The compound results in increased activity of protein:
- SP1, SP3 (PMID 11261509)

The compound results in increased mutagenesis of gene:
- CD59 (PMID 15033018)

The compound results in increased expression of protein modified form:
- MAP1LC3B (PMID 34580807)

The compound results in increased phosphorylation of protein:
- MAPK14 (PMID 17191120)

The compound results in decreased phosphorylation of protein:
- MAPK9 (PMID 17191120)

The compound affects the expression of protein:
- NFE2L2 (PMID 20934533)

The compound results in decreased expression of mRNA:
- SELENOW (PMID 15823556)

Interactions in context:
- the compound analog inhibits the reaction [Acetylcysteine promotes the reaction [ABCC1 protein results in decreased susceptibility to Doxorubicin]] (PMID 15473893)
- the compound inhibits the reaction [ABCC1 protein results in decreased susceptibility to Vincristine] (PMID 15180633)
- the compound inhibits the reaction [ABCC1 results in decreased susceptibility to arsenite] (PMID 21918036)
- the compound inhibits the reaction [ABCC1 results in decreased susceptibility to methylarsine analog] (PMID 21918036)
- [the compound results in decreased abundance of Glutathione] inhibits the reaction [ABCC1 results in decreased susceptibility to arsenite] (PMID 21918036)
- [the compound results in decreased abundance of Glutathione] inhibits the reaction [ABCC1 results in decreased susceptibility to monomethylarsonous acid analog] (PMID 21918036)
- the compound promotes the reaction [arsenite results in increased phosphorylation of AKT1 protein] (PMID 36343453)
- the compound promotes the reaction [Hydrogen Peroxide affects the localization of ATXN1 protein mutant form] (PMID 12893416)
- the compound promotes the reaction [tert-Butylhydroperoxide affects the localization of ATXN1 protein mutant form] (PMID 12893416)
- Acetylcysteine inhibits the reaction [[Cadmium Chloride co-treated with the compound] results in decreased expression of BAX protein] (PMID 11341981)
- [Cadmium Chloride co-treated with the compound] results in decreased expression of BAX protein (PMID 11341981)
- Acetylcysteine inhibits the reaction [[Cadmium Chloride co-treated with the compound] results in increased expression of BCL2 protein] (PMID 11341981)
- [Cadmium Chloride co-treated with the compound] results in increased expression of BCL2 protein (PMID 11341981)
- the compound promotes the reaction [Arsenic Trioxide results in increased activity of CASP3 protein] (PMID 10673743, 25003661)
- the compound promotes the reaction [pterostilbene results in increased activity of CASP3 protein] (PMID 25341683)
- the compound promotes the reaction [sodium arsenite results in increased expression of and results in increased cleavage of CASP3 protein] (PMID 35298964)
- the compound results in increased expression of and results in increased cleavage of CASP3 protein (PMID 35298964)
- [O(2)-(2,4-dinitrophenyl) 1-((4-ethoxycarbonyl)piperazin-1-yl)diazen-1-ium-1,2-diolate co-treated with the compound] results in increased cleavage of CASP3 protein (PMID 20962031)
- the compound promotes the reaction [pterostilbene results in increased activity of CASP4 protein] (PMID 25341683)
- the compound promotes the reaction [O(2)-(2,4-dinitrophenyl) 1-((4-ethoxycarbonyl)piperazin-1-yl)diazen-1-ium-1,2-diolate affects the cleavage of CASP7 protein] (PMID 20962031)
- [the compound co-treated with Arsenic Trioxide] results in increased cleavage of CASP8 protein (PMID 17145888)
- pyrazolanthrone inhibits the reaction [[the compound co-treated with Arsenic Trioxide] results in increased cleavage of CASP8 protein] (PMID 17145888)
- the compound promotes the reaction [TNF protein results in increased expression of CCL5 protein] (PMID 11167962)
- SB 203580 inhibits the reaction [the compound promotes the reaction [TNF protein results in increased expression of CCL5 protein]] (PMID 11167962)
- the compound promotes the reaction [potassium chromate(VI) results in increased expression of CHEK2 protein modified form] (PMID 25977998)
- the compound promotes the reaction [CYP2E1 protein results in increased expression of COL1A2 mRNA] (PMID 10498651)
- the compound affects the reaction [Curcumin affects the reaction [6-formylindolo(3,2-b)carbazole results in increased activity of CYP1A1 protein]] (PMID 27041069)
- the compound inhibits the reaction [6-formylindolo(3,2-b)carbazole results in increased expression of CYP1A1 mRNA] (PMID 26535918)
- the compound inhibits the reaction [Tetrachlorodibenzodioxin results in increased expression of CYP1A1 mRNA] (PMID 9756946)
- the compound promotes the reaction [2-methyl-2H-pyrazole-3-carboxylic acid (2-methyl-4-o-tolylazophenyl)amide inhibits the reaction [6-formylindolo(3,2-b)carbazole results in increased activity of CYP1A1 protein]] (PMID 30793600)
- the compound promotes the reaction [sodium arsenite inhibits the reaction [6-formylindolo(3,2-b)carbazole results in increased expression of CYP1A1 mRNA]] (PMID 26535918)
- the compound promotes the reaction [sodium arsenite results in increased expression of CYP1A1 mRNA] (PMID 19033395)
- the compound promotes the reaction [[CYP2E1 protein co-treated with Vitamin K 3] results in increased expression of KLF6 protein] (PMID 22486562)
- CYP2E1 protein results in increased susceptibility to the compound (PMID 12086689)
- CYP2E1 results in increased susceptibility to the compound (PMID 12566070)
- Mn(III) 5,10,15,20-tetrakis(N-methylpyridinium-2-yl)porphyrin promotes the reaction [CYP2E1 protein results in increased susceptibility to the compound] (PMID 12086689)
- Zinc Sulfate inhibits the reaction [CYP2E1 results in increased susceptibility to the compound] (PMID 12566070)
- the compound promotes the reaction [[CYP3A4 protein co-treated with neferine] results in decreased abundance of Glutathione] (PMID 25451576)
- [CYP3A4 protein co-treated with the compound] results in decreased abundance of Glutathione (PMID 25451576)
- neferine promotes the reaction [[CYP3A4 protein co-treated with the compound] results in decreased abundance of Glutathione] (PMID 25451576)
- the compound promotes the reaction [Curcumin results in increased expression of DDIT3 mRNA] (PMID 17171638)
- the compound promotes the reaction [Curcumin results in increased expression of DDIT3 protein] (PMID 17171638)
- the compound promotes the reaction [pterostilbene results in increased expression of DDIT3 protein] (PMID 25341683)
- the compound promotes the reaction [arsenite results in increased expression of and results in increased secretion of EGF protein] (PMID 36343453)
- the compound promotes the reaction [pterostilbene results in increased phosphorylation of EIF2AK3 protein] (PMID 25341683)
- the compound inhibits the reaction [FMO3 protein results in increased susceptibility to Thiourea] (PMID 12093470)
- the compound promotes the reaction [3-O-caffeoyl-1-methylquinic acid results in increased expression of FTH1 mRNA] (PMID 16631525)
- [the compound results in decreased abundance of Glutathione] promotes the reaction [1,2-naphthoquinone binds to GAPDH protein] (PMID 21827172)
- [the compound results in decreased abundance of Glutathione] promotes the reaction [1,2-naphthoquinone results in decreased activity of GAPDH protein] (PMID 21827172)
- the compound inhibits the reaction [GCLC results in decreased susceptibility to Cadmium Chloride] (PMID 18556457)
- the compound inhibits the reaction [[Lithocholic Acid results in increased expression of GCLC protein] which results in increased abundance of Glutathione] (PMID 17724089)
- the compound promotes the reaction [sodium arsenite results in decreased expression of GCLC protein] (PMID 35298964)
- the compound inhibits the reaction [[Lithocholic Acid results in increased expression of GCLM protein] which results in increased abundance of Glutathione] (PMID 17724089)
- the compound inhibits the reaction [arsenite results in increased expression of GLRX protein] (PMID 36343453)
- the compound promotes the reaction [pterostilbene results in increased expression of GPX1 mRNA] (PMID 25341683)
- the compound promotes the reaction [Acrolein results in decreased expression of GPX4 mRNA] (PMID 33421550)
- the compound inhibits the reaction [arsenite results in increased activity of GSR protein] (PMID 36343453)
- the compound inhibits the reaction [GSTP1 results in decreased susceptibility to Benzo(a)pyrene] (PMID 19330882)
- the compound promotes the reaction [15-deoxy-delta(12,14)-prostaglandin J2 results in increased expression of HIF1A protein] (PMID 17658243)
- the compound promotes the reaction [sodium arsenite results in increased expression of HIF1A protein] (PMID 11641398)
- 1-aminobenzotriazole inhibits the reaction [[Acetaminophen co-treated with the compound] results in increased expression of HMOX1 mRNA] (PMID 18227147)
- 1-aminobenzotriazole inhibits the reaction [[Butylated Hydroxyanisole co-treated with the compound] results in increased expression of HMOX1 mRNA] (PMID 18227147)
- 1-aminobenzotriazole inhibits the reaction [[Diclofenac co-treated with the compound] results in increased expression of HMOX1 mRNA] (PMID 18227147)
- 1-aminobenzotriazole inhibits the reaction [[Ticlopidine co-treated with the compound] results in increased expression of HMOX1 mRNA] (PMID 18227147)
- 2-(2-amino-3-methoxyphenyl)-4H-1-benzopyran-4-one inhibits the reaction [[the compound results in decreased abundance of Glutathione] which results in increased expression of HMOX1 mRNA] (PMID 21971136)
- [2-tert-butylhydroquinone co-treated with the compound] results in increased expression of HMOX1 mRNA (PMID 18227147)
- [the compound co-treated with Ascorbic Acid] promotes the reaction [Copper Sulfate results in increased expression of HMOX1 mRNA] (PMID 19683516)
- [the compound co-treated with Dehydroascorbic Acid] promotes the reaction [cupric oxide results in increased expression of HMOX1 mRNA] (PMID 19683516)
- the compound promotes the reaction [3-O-caffeoyl-1-methylquinic acid results in increased expression of HMOX1 mRNA] (PMID 16631525)
- the compound promotes the reaction [Acetaminophen results in increased expression of HMOX1 mRNA] (PMID 18227147)
- the compound promotes the reaction [Butylated Hydroxyanisole results in increased expression of HMOX1 mRNA] (PMID 18227147)
- the compound promotes the reaction [Cadmium Chloride results in increased expression of HMOX1 protein] (PMID 22659318)
- the compound promotes the reaction [Copper Sulfate results in increased expression of HMOX1 mRNA] (PMID 19683516)
- the compound promotes the reaction [cupric oxide results in increased expression of HMOX1 mRNA] (PMID 19683516)
- the compound promotes the reaction [Diclofenac results in increased expression of HMOX1 mRNA] (PMID 18227147)
- the compound promotes the reaction [Potassium Dichromate results in increased expression of HMOX1 mRNA] (PMID 18332044)
- the compound promotes the reaction [Raloxifene Hydrochloride results in increased expression of HMOX1 mRNA] (PMID 20888885)
- the compound promotes the reaction [Ticlopidine results in increased expression of HMOX1 mRNA] (PMID 18227147)
- [the compound results in decreased abundance of Glutathione] which results in increased expression of HMOX1 mRNA (PMID 21971136)
- [monocrystalline iron oxide nanoparticle co-treated with the compound co-treated with Dehydroascorbic Acid] results in increased expression of HMOX1 mRNA (PMID 19683516)
- [monocrystalline iron oxide nanoparticle co-treated with the compound] results in increased expression of HMOX1 mRNA (PMID 19683516)
- TNF protein inhibits the reaction [[the compound results in decreased abundance of Glutathione] which results in increased expression of HMOX1 mRNA] (PMID 21971136)
- the compound promotes the reaction [pterostilbene results in increased expression of HSPA5 protein] (PMID 25341683)
- 1-(5-Isoquinolinesulfonyl)-2-Methylpiperazine inhibits the reaction [Tetradecanoylphorbol Acetate promotes the reaction [the compound results in increased expression of ICAM1 protein]] (PMID 11164475)
- the compound inhibits the reaction [carnosol inhibits the reaction [TNF protein results in increased expression of ICAM1 protein]] (PMID 20116392)
- the compound inhibits the reaction [cinnamaldehyde inhibits the reaction [TNF protein results in increased expression of ICAM1 protein]] (PMID 20351055)
- Tetradecanoylphorbol Acetate promotes the reaction [the compound results in increased expression of ICAM1 protein] (PMID 11164475)
- the compound inhibits the reaction [Cadmium Chloride results in increased expression of JUN mRNA] (PMID 11341981)
- the compound inhibits the reaction [[KEAP1 gene mutant form results in increased activity of NFE2L2] which results in decreased susceptibility to Acrolein] (PMID 19608619)
- the compound inhibits the reaction [[KEAP1 gene mutant form results in increased activity of NFE2L2] which results in decreased susceptibility to Chlorambucil] (PMID 19608619)
- the compound inhibits the reaction [[KEAP1 gene mutant form results in increased activity of NFE2L2] which results in decreased susceptibility to cumene hydroperoxide] (PMID 19608619)
- the compound inhibits the reaction [[KEAP1 gene mutant form results in increased activity of NFE2L2] which results in increased abundance of Glutathione] (PMID 19608619)
- the compound inhibits the reaction [KLF4 results in decreased susceptibility to Cisplatin] (PMID 21833590)
- the compound promotes the reaction [Cadmium Chloride results in increased expression of MAP1LC3B protein] (PMID 34580807)
- Cadmium Chloride promotes the reaction [the compound results in increased expression of MAP1LC3B protein] (PMID 34580807)
- the compound promotes the reaction [arsenite results in increased phosphorylation of MAPK1 protein] (PMID 36343453)
- the compound promotes the reaction [[Cadmium Chloride results in increased abundance of Cadmium] which results in increased phosphorylation of MAPK1 protein] (PMID 31860779)
- the compound promotes the reaction [Cadmium Chloride results in increased phosphorylation of MAPK1 protein] (PMID 34580807)
- [the compound results in decreased abundance of Glutathione] which results in increased phosphorylation of MAPK1 protein (PMID 21971136)
- the compound results in decreased expression of and results in increased phosphorylation of MAPK1 protein (PMID 34580807)
- Cadmium Chloride promotes the reaction [the compound results in decreased expression of and results in increased phosphorylation of MAPK1 protein] (PMID 34580807)
- [ferric ammonium citrate co-treated with the compound] results in decreased phosphorylation of MAPK1 protein (PMID 17191120)
- the compound promotes the reaction [arsenite results in increased phosphorylation of MAPK3 protein] (PMID 36343453)
- the compound promotes the reaction [[Cadmium Chloride results in increased abundance of Cadmium] which results in increased phosphorylation of MAPK3 protein] (PMID 31860779)
- the compound promotes the reaction [Cadmium Chloride results in increased phosphorylation of MAPK3 protein] (PMID 34580807)
- [the compound results in decreased abundance of Glutathione] which results in increased phosphorylation of MAPK3 protein (PMID 21971136)
- the compound results in decreased expression of and results in increased phosphorylation of MAPK3 protein (PMID 34580807)
- Cadmium Chloride promotes the reaction [the compound results in decreased expression of and results in increased phosphorylation of MAPK3 protein] (PMID 34580807)
- [ferric ammonium citrate co-treated with the compound] results in decreased phosphorylation of MAPK3 protein (PMID 17191120)
- [antimony trioxide co-treated with the compound] results in decreased expression of MAPK8 protein (PMID 16112521)
- the compound promotes the reaction [antimony trioxide results in increased activity of MAPK8 protein] (PMID 16112521)
- the compound promotes the reaction [Arsenic Trioxide results in increased activity of MAPK8 protein] (PMID 14701702)
- the compound promotes the reaction [arsenite results in increased phosphorylation of MAPK8 protein] (PMID 36343453)
- the compound inhibits the reaction [MGMT protein results in increased susceptibility to Mitomycin] (PMID 16039682)
- [the compound co-treated with SOD2 protein] results in increased expression of MMP1 mRNA (PMID 10464329)
- Deferoxamine inhibits the reaction [[the compound co-treated with SOD2 protein] results in increased expression of MMP1 mRNA] (PMID 10464329)
- the compound inhibits the reaction [[Hydroxocobalamin co-treated with S-Adenosylmethionine] results in increased activity of MTR protein alternative form] (PMID 26989453)
- the compound inhibits the reaction [mecobalamin results in increased activity of MTR protein alternative form] (PMID 26989453)
- Glutathione inhibits the reaction [the compound inhibits the reaction [[Hydroxocobalamin co-treated with S-Adenosylmethionine] results in increased activity of MTR protein alternative form]] (PMID 26989453)
- mecobalamin inhibits the reaction [the compound inhibits the reaction [[Hydroxocobalamin co-treated with S-Adenosylmethionine] results in increased activity of MTR protein alternative form]] (PMID 26989453)
- 2-(2-amino-3-methoxyphenyl)-4H-1-benzopyran-4-one inhibits the reaction [[the compound results in decreased abundance of Glutathione] which affects the localization of NFE2L2 protein] (PMID 21971136)
- the compound promotes the reaction [1,2-dihydroxynaphthalene analog results in increased activity of NFE2L2 protein] (PMID 25807370)
- the compound promotes the reaction [arsenite results in increased expression of NFE2L2 protein] (PMID 36343453)
- the compound promotes the reaction [pterostilbene results in increased phosphorylation of NFE2L2 protein] (PMID 25341683)
- [the compound results in decreased abundance of Glutathione] which affects the localization of NFE2L2 protein (PMID 21971136)
- Acetylcysteine inhibits the reaction [[ferric ammonium citrate co-treated with the compound] results in increased expression of NOS2 mRNA] (PMID 9826428)
- [ferric ammonium citrate co-treated with the compound] results in increased expression of NOS2 mRNA (PMID 9826428)
- 2-(2-amino-3-methoxyphenyl)-4H-1-benzopyran-4-one inhibits the reaction [[the compound results in decreased abundance of Glutathione] which results in increased expression of NQO1 mRNA] (PMID 21971136)
- the compound promotes the reaction [pterostilbene results in increased expression of NQO1 mRNA] (PMID 25341683)
- [the compound results in decreased abundance of Glutathione] which results in increased expression of NQO1 mRNA (PMID 21971136)
- TNF protein inhibits the reaction [[the compound results in decreased abundance of Glutathione] which results in increased expression of NQO1 mRNA] (PMID 21971136)
- the compound promotes the reaction [O(2)-(2,4-dinitrophenyl) 1-((4-ethoxycarbonyl)piperazin-1-yl)diazen-1-ium-1,2-diolate affects the cleavage of PARP1 protein] (PMID 20962031)
- the compound promotes the reaction [wedelolactone results in increased cleavage of PARP1 protein] (PMID 22733624)
- the compound inhibits the reaction [Acetylcysteine inhibits the reaction [Copper Sulfate results in increased expression of PDGFRB mRNA]] (PMID 23392711)
- the compound inhibits the reaction [Acetylcysteine inhibits the reaction [Copper Sulfate results in increased expression of PDGFRB protein]] (PMID 23392711)
- the compound promotes the reaction [Curcumin results in increased phosphorylation of PDK1 protein] (PMID 17171638)

Compound: Buthionine Sulfoximine (MeSH D019328)
